# nuclear polyadenylated RNA-binding protein NAB2
KEGG ortholog K23039
Symbol: NAB2

[Functional classification]
- KEGG Orthology (KO) > Brite Hierarchies > Protein families: genetic information processing > Messenger RNA biogenesis
- Messenger RNA biogenesis > Eukaryotic type > mRNA processing factors > Other processing factors

[Genes in model organisms]
- Saccharomyces cerevisiae (budding yeast): NAB2

[References]
- Anderson JT et al. NAB2: a yeast nuclear polyadenylated RNA-binding protein essential for cell viability. Mol Cell Biol 13:2730-41 (1993) PMID:8474438
